Causal activity model. Organism: Danio rerio.

1. activity of myo6a [PMID 35328790]
   is causally upstream of or within auditory receptor cell development [PMID 35328790]

2. activity of myo6a [PMID 35328790]
   is causally upstream of or within otic vesicle development [PMID 35328790]

3. activity of myo6a [PMID 35328790]
   is causally upstream of or within otolith development [PMID 35328790]

4. activity of myo6a [PMID 35328790]
   is causally upstream of or within response to auditory stimulus [PMID 35328790]

Gene products: myo6a

Model: Auditory receptor cell development enabled by myo6a Drer